Pathway: Colorectal Carcinoma
Organism: Homo sapiens
SIGNOR pathway: SIGNOR-CRCView

Colorectal Carcinoma (CRC) is an important contributor to cancer mortality and morbidity. Tow types of CRC can be distinguished: those characterized by microsatellite instability and those that are microsatellite stable but chromosomally unstable. Over the past decades, molecular genetic studies have revealed some critical mutations underlying the pathogenesis of the sporadic and inherited forms of CRC. A relatively limited number of oncogenes and tumor-suppressor genes—most prominently the APC, KRAS, and p53 genes—are mutated in a sizeable fraction of CRCs. The mutations act to dysregulate conserved signaling pathways (MAPK, PI3K, WNT and p53 pathways) that exert effects on critical cell phenotypes, including proliferation and survival

Causal relations, from stimulus to outcome:
1. IGF2 (Insulin-like growth factor 2) up-regulates the activity of IGF1R by binding.
  Evidence (PMID 22810696; Homo sapiens): These results strongly suggest that the IGF2–IGF1R–IRS2 axis signals to PI3K in CRC and imply that therapeutic targeting of the pathway could act to block PI3K activity in this subset of patients.
2. ERBB2 (Receptor tyrosine-protein kinase erbB-2) up-regulates the activity of ERBB2 by phosphorylation at Tyr1023 (DLVDAEEyLVPQQGF), Tyr1222 (PAFDNLYyWDQDPPE), Tyr1139 (TCSPQPEyVNQPDVR), Tyr1248 (PTAENPEyLGLDVPV).
  Evidence (PMID 1706616; Homo sapiens): Y1023 and Y1248, Y1139 and Y1222 also serve as autophosphorylation sites of HER2.
3. ERBB2 up-regulates ERBB2 by phosphorylation at Tyr1248 (PTAENPEyLGLDVPV), Tyr1196 (GAVENPEyLTPQGGA), Tyr1221 (SPAFDNLyYWDQDPP), Tyr1222 (PAFDNLYyWDQDPPE).
  Evidence (PMID 1706616; Homo sapiens, breast): However, each of these peptides contains tyrosines that correspond to major autophosphorylation sites of the epidermal growth factor receptor, suggesting that, in addition to y1023 and y1248, y1139 and y1222 also serve as autophosphorylation sites of her2.
  Evidence (PMID 15156151; Homo sapiens, breast cancer cell): Stimulation of these molecules, however, failed to induce efficient cell migration in the absence of neu/erbb2 phosphorylation at tyr 1201 or tyr 1227
4. ERBB2 down-regulates ERBB2 by phosphorylation at Tyr1112 (DPSPLQRySEDPTVP).
  Evidence (PMID 1706616; Homo sapiens, breast): However, each of these peptides contains tyrosines that correspond to major autophosphorylation sites of the epidermal growth factor receptor, suggesting that, in addition to y1023 and y1248, y1139 and y1222 also serve as autophosphorylation sites of her2.
5. ERBB2 up-regulates GRB2 by relocalization.
  Evidence (PMID 14967450; Homo sapiens): All erbb ligands and receptors couple to activation of the ras-mapk pathway, either directly through sh2 domain-mediated recruitment of grb-2 or indirectly through ptb domain-mediated binding of the shc adaptor
6. ERBB2 down-regulates the activity of CTNNB1 by phosphorylation at Tyr654 (RNEGVATyAAAVLFR).
  Evidence (PMID 23576562; Homo sapiens): Second, ErbB2 phosphorylates β-catenin at Tyr 654, leading to dissociation of the E-cadherin-β-catenin membrane complex and increased signaling to Wnt target genes such as cyclin D1 ( ).
7. WNT1 (Proto-oncogene Wnt-1) up-regulates the activity of LRP5 by binding.
  Evidence (PMID 21078818; Homo sapiens, HEK-293 cell): Ligands such as wnt1, wnt3a, and wnt8 couple the seventransmembrane domain receptor frizzled (fzd) and the single-membrane-spanning low-density receptor-related protein 5/6 (lrp5/6) to activate wnt?Beta-catenin signaling.
  Evidence (PMID 15578921; Homo sapiens): Wnt proteins bind to the frizzled receptors and lrp5/6 co-receptors, and through stabilizing the critical mediator betBeta-catenin, initiate a complex signaling cascade that plays an important role in regulating cell proliferation and differentiation.
8. WNT1 up-regulates CTNNB1 (indirect).
  Evidence (PMID 11149923; Rattus norvegicus): Wnt-1 signaling inhibited the cytochrome c release and the subsequent caspase-9 activation induced by chemotherapeutic drugs, including both vincristine and vinblastine. Furthermore, we found that wnt-1-mediated cell survival was dependent on the activation of beta-catenin/t cell factor (tcf) transcription
9. PTEN (Phosphatidylinositol 3,4,5-trisphosphate 3-phosphatase and dual-specificity protein phosphatase PTEN) up-regulates the activity of PTEN by dephosphorylation at Thr382 (DHYRYSDtTDSDPEN), Ser380 (EPDHYRYsDTTDSDP), Thr383 (HYRYSDTtDSDPENE).
  Evidence (PMID 22413754; Homo sapiens): Overall, our results suggest that PTEN autodephosphorylation may be a critical event in this process; thus a major protein substrate for PTEN may be PTEN itself. Various studies have demonstrated that PTEN is itself a phosphoprotein, and that the major sites of phosphorylation are found in an acidic stretch (DHYRYSDTTDSDPENE) near the C-terminus [1]. This prompted us to consider whether PTEN may autodephosphorylate these sites
10. PTEN down-regulates the activity of PIK3CA (indirect).
  Evidence (PMID 18794881; Homo sapiens): The pten tumour suppressor is a lipid and protein phosphatase that inhibits phosphoinositide 3-kinase (pi3k)-dependent by dephosphorylating phosphatidylinositol 3,4,5-trisphosphate (ptdinsp(3)).
11. DNA_damage (stimulus) up-regulates the quantity of TP53 (indirect).
  Evidence (PMID 19879762; Homo sapiens): In the case of DNA-damage, phosphorylation of both p53 and Mdm2 by the checkpoint kinases ATM, ATR, Chk1 and Chk2 contributes to the dissociation of the Mdm2-p53 complex, leading to enhanced cellular p53 levels that primarily accumulate in the nucleus.
12. DNA_damage (stimulus) up-regulates the activity of ATM (indirect).
  Evidence (PMID 12556884; Homo sapiens, HEK-293 cell): Cellular irradiation induces rapid intermolecular autophosphorylation of serine 1981 that causes dimer dissociation and initiates cellular ATM kinase activity. Most ATM molecules in the cell are rapidly phosphorylated on this site after doses of radiation as low as 0.5 Gy, and binding of a phosphospecific antibody is detectable after the introduction of only a few DNA double-strand breaks in the cell. Activation of the ATM kinase seems to be an initiating event in cellular responses to irradiation.
13. DNA_damage (stimulus) up-regulates ATM (indirect).
  Evidence (PMID 21034966; Homo sapiens): the ATM-Chk2 and ATR-Chk1 pathways, which are activated by DNA double-strand breaks (DSBs) and single-stranded DNA respectively.
14. LRP5 (Low-density lipoprotein receptor-related protein 5) destabilizes GSK3B/Axin/APC (complex) by relocalization.
  Evidence (PMID 11336703; Homo sapiens): Lrp-5, a close homolog of lrp-6 (hey et al., 1998), functions as a coreceptor for wnt proteins in mammalian cells and that it can transduce the canonical wnt signals, at least in part by binding and recruiting axin to membranes
15. TP53 (Cellular tumor antigen p53) up-regulates Apoptosis (phenotype) (indirect).
  Evidence (PMID 24212651; Homo sapiens): P53 is a nuclear transcription factor with a pro-apoptotic function
16. TP53 down-regulates the activity of BCL2 by binding.
  Evidence (PMID 19007744; Homo sapiens; Cytosolic p53): Mechanistic insights into the mitochondrial function of wtp53 came when it was realized that mitochondrially translocated p53 interacts directly with members of the Bcl-2 family, which are central in governing the induction of mitochondrial outer membrane permeabilization. In response to stress, wtp53 interacts with and neutralizes the anti-apoptotic members Bcl-xL and Bcl-2. This interaction stimulates MOMP and subsequent apoptosis
17. TP53 down-regulates Proliferation (phenotype) (indirect).
  Evidence (PMID 7667317; Homo sapiens, fibroblast): P53 controls both the G2/M and the G1 cell cycle checkpoints and mediates reversible growth arrest in human fibroblasts
18. TP53 represses the expression of BCL2 by transcriptional regulation (indirect).
  Evidence (PMID 10329733): P53 suppresses the activation of the Bcl-2 promoter by the Brn-3a POU family transcription factor.
19. IGF1R (Insulin-like growth factor 1 receptor) up-regulates IGF1R by phosphorylation at Tyr973 (RLGNGVLyASVNPEY), Tyr1165 (RDIYETDyYRKGGKG).
  Evidence (PMID 7493944; in vitro): The insulin-like growth factor type I (IGF-I) receptor can become tyrosine phosphorylated and enzymatically activated either in response to ligand or because of the activity of the Src tyrosine kinase. We mapped the sites of IGF-I receptor autophosphorylation to peptides representing three different receptor domains: tyrosines 943 and 950 in the juxtamembrane region; tyrosines 1131, 1135, and 1136 within the kinase domain; and tyrosine 1316 in the carboxyl-terminal domain.
  Evidence (PMID 7493944; Homo sapiens): Insulin and insulin-like growth factor (IGF-I) receptors are heterotetrameric proteins consisting of two alpha-and two beta-subunits and members of the transmembrane tyrosine kinase receptors. Specific ligand binding to the receptor triggers a cascade of intracellular events, which begins with autophosphorylation of several tyrosine residues of the beta-subunit of the receptor.
20. IGF1R up-regulates the activity of IGF1R by phosphorylation at Tyr1161 (FGMTRDIyETDYYRK), Tyr1166 (DIYETDYyRKGGKGL), Tyr980 (YASVNPEyFSAADVY), Tyr1346 (SFDERQPyAHMNGGR).
  Evidence (PMID 8940173; in vitro): The insulin-like growth factor type I (IGF-I) receptor can become tyrosine phosphorylated and enzymatically activated either in response to ligand or because of the activity of the Src tyrosine kinaseWe mapped the sites of IGF-I receptor autophosphorylation to peptides representing three different receptor domains: tyrosines 943 and 950 in the juxtamembrane region; tyrosines 1131, 1135, and 1136 within the kinase domain; and tyrosine 1316 in the carboxyl-terminal domain.
  Evidence (PMID 7493944; Homo sapiens): Insulin and insulin-like growth factor (igf-i) receptors are heterotetrameric proteins consisting of two alpha-and two beta-subunits and members of the transmembrane tyrosine kinase receptors. Specific ligand binding to the receptor triggers a cascade of intracellular events, which begins with autophosphorylation of several tyrosine residues of the beta-subunit of the receptor.
  Evidence (PMID 7493944; in vitro): The insulin-like growth factor type I (IGF-I) receptor can become tyrosine phosphorylated and enzymatically activated either in response to ligand or because of the activity of the Src tyrosine kinase. We mapped the sites of IGF-I receptor autophosphorylation to peptides representing three different receptor domains: tyrosines 943 and 950 in the juxtamembrane region; tyrosines 1131, 1135, and 1136 within the kinase domain; and tyrosine 1316 in the carboxyl-terminal domain.
21. IGF1R up-regulates IRS2 by phosphorylation.
  Evidence (PMID 10471495; Homo sapiens): Our results reveal that igf-1 receptors promote beta-cell development and survival through the irs-2 signalling pathway.
22. CTNNB1 (Catenin beta-1) up-regulates the activity of LEF1 by binding.
  Evidence (PMID 21078818; Homo sapiens): Phosphorylated lrp5/6 leads to inhibition of the so-called beta-catenin destruction complex (which includes axin, gsk3, dvl, ck1, and the tumor suppressor adenomatous polyposis coli), resulting in the stabilization and translocation of beta-catenin in the nucleus, where it activates target genes through binding to tcf/lef transcription factors.
  Evidence (PMID 15735151; Homo sapiens, T-lymphocyte): Activated dvl binds and inhibits the phosphorylation of beta catenin by gsk3beta/alfa, blocking beta catenin degradation), so that beta catenin accumulates and translocates to the nucleus, where it interacts with the t cell specific factor (tcf)/lymphoid enhancer binding factor 1 (lef-1) transcription factor and induces the transcription of target genes such as c-jun, c-myc, and cyclin d1
  Evidence (PMID 23151663; Homo sapiens): Upon wnt activation, cytoplasmic beta-catenin is stabilized and enters the nucleus, where it associates with transcription factors, notably tcf (t cell factor) and lef (lymphoid enhancer-binding factor), to regulate the transcription of target genes. Thus beta-catenin regulates gene expression by direct interaction with transcription factors such as lef-1, providing a molecular mechanism for the transmission of signals, from cell-adhesion components or wnt protein to the nucleus.
23. CTNNB1 up-regulates Proliferation (phenotype) (indirect).
  Evidence (PMID 23645839; Homo sapiens): For example, prostaglandin E2 (PGE2), 1 of the major metabolites downstream of both COX-1 and COX-2, has been shown to activate β-catenin–dependent signaling in hematopoietic stem cells (HSCs) and promote HSC expansion
  Evidence (PMID 18697834; Homo sapiens): we showed that β-catenin, a key component of the canonical Wnt-signalling cascade, is present in quiescent satellite cells in the inactive form, but subsequently becomes activated following satellite-cell activation. This observation suggests that the proliferation initiated by the Wnt-signalling cascade does not have to rely on transcription of β-catenin, but rather on activation of this protein, which is already present within the quiescent satellite cells.
24. CTNNB1 increases the expression of MYC by transcriptional regulation (indirect).
  Evidence (PMID 16510874; Homo sapiens): Beta-cat promotes h3k4 trimethylation at the c-myc gene in vivo. H3k4 trimethylation in vivo requires prior ubiquitination of h2b, and we find that ubiquitin is necessary for transcription initiation on chromatin but not nonchromatin templates in vitro.Chromatin Immunoprecipitation experiments reveal that beta-cat recruits pygopus, bcl-9/legless, and mll/set1-type complexes to the c-myc enhancertogether with the negative wnt regulators, apc, and betatrcp.
25. PIK3CA (Phosphatidylinositol 4,5-bisphosphate 3-kinase catalytic subunit alpha isoform) up-regulates Survival (phenotype) (indirect).
  Evidence (PMID 14665640; Chlorocebus aethiops, COS cell): Signal transduction pathways triggered by Tie2 have been extensively examined. Tyr-1101of Tie2 directly associates in a phosphotyrosine (pTyr)-dependent manner with the p85 regulatory subunit of phosphatidylinositol (PI) 3-kinase, which in turn activate PI 3-kinase, leading to cell motility and survival
26. GRB2 (Growth factor receptor-bound protein 2) up-regulates the activity of SOS1 by relocalization.
  Evidence (PMID 10570290; Homo sapiens, U-937 cell; GRB2 associated guanine nucleotide exchange factor Sos activates Ras through the exchange of GDP for GTP): Grb2 binds and activates sos, which then activates ras, and this activates p110 independently of p85.
  Evidence (PMID 8479541; Homo sapiens; GRB2 associated guanine nucleotide exchange factor Sos activates Ras through the exchange of GDP for GTP): Furthermore, our results indicate that the interaction domains of sos1 and grb2 have evolved so as to bind ligands not with maximal strength but with specificities and affinities that maintain cooperativity. Grb2 binds and activates sos, which then activates ras, and this activates p110 independently of p85.
  Evidence (PMID 23452850; Mus musculus, embryonic cell line; GRB2 associated guanine nucleotide exchange factor Sos activates Ras through the exchange of GDP for GTP): Interaction domains of sos1/grb2 are finely tuned for cooperative control of embryonic stem cell fate.
27. ATM (Serine-protein kinase ATM) stabilizes TP53 by phosphorylation at Ser15 (PSVEPPLsQETFSDL), Ser20 (PLSQETFsDLWKLLP), Ser9 (EEPQSDPsVEPPLSQ), Ser46 (AMDDLMLsPDDIEQW).
  Evidence (PMID 11875057; Homo sapiens): In response to ionizing radiation (ir), atm, the gene product mutated in ataxia telangiectasia, stabilizes and activates p53 through phosphorylation of ser15 and (indirectly) ser20. Here we show that phosphorylation of p53 on ser46, a residue important for p53 apoptotic activity, as well as on ser9, in response to ir also is dependent on the atm protein kinase. one pathway involves the phosphorylation of p53 and its negative regulator mdm2 by ataxia telangiectasia mutated (atm) and chk2 causing p53 activation and stabilization.
  Evidence (PMID 17967874; Homo sapiens, NCI-H1299 cell): The increased interaction between B56gamma and p53 after DNA damage requires ATM-dependent phosphorylation of p53 at Ser15.
  Evidence (PMID 17967874; Homo sapiens): In this study, we show that the increased interaction between B56gamma and p53 after DNA damage requires ATM-dependent phosphorylation of p53 at Ser15.
  Evidence (PMID 20663147; Homo sapiens): Deltanp63 transcriptionally regulates atm to control p53 serine-15 phosphorylation.
  Evidence (PMID 15254178; Homo sapiens, U2-OS cell): Although the stabilization of p53 was apparently concordant with its phosphorylation on N-terminal serine residues in HFFF-2 cells, it did not require the phosphorylation of Ser15 or Ser20 by ATM, a cellular kinase known to phosphorylate and promote the stabilization of p53 in response to DNA damage.
  Evidence (PMID 15254178; Homo sapiens, HaCaT cell): Deltanp63 transcriptionally regulates atm to control p53 serine-15 phosphorylation. We next aimed to identify novel factors that control damage-induced p53 phosphorylation in a keratinocyte model system, and discovered that the epithelial stem cell marker _Np63_ is a novel ATM regulator that controls p53 Serine-15 phosphorylation through transcription of the ATM kinase.
  Evidence (PMID 20663147; Homo sapiens, HaCaT cell): DeltaNp63alpha depletion by RNAi reduces steady-state ATM mRNA and protein levels, and attenuates p53 Serine-15 phosphorylation. Conversely, ectopic expression of DeltaNp63alpha in p63-null tumour cells stimulates ATM transcription and p53 Serine-15 phosphorylation
  Evidence (PMID 17157788; Homo sapiens): Atm/atr are generally sensors of dna damage, but, together with the checkpoint kinases chk1 and chk2, they also function as response effectors by phosphorylation of key substrates, such as p53, brca1, and nbs1. In particular, p53 phosphorylation leads to protein accumulation and activation, which in turn promotes cell-cycle arrest or apoptosis.
28. ATM up-regulates the activity of ATM by phosphorylation at Ser1981 (SLAFEEGsQSTTISS), Ser367 (DTRSLEIsQSYTTTQ), Ser2996 (QECKRNLsDIDQSFN), Ser1893 (PANLDSEsEHFFRCC).
  Evidence (PMID 21149446; Homo sapiens): In human cells, the activation process involves autophosphorylation on three sites (ser367, ser1893, and ser1981) and acetylation on lys3016. We now describe the identification of a new atm phosphorylation site, thr(p)1885 and an additional autophosphorylation site, ser(p)2996, that is highly dna damage-inducible.
29. ATM acts, with unknown effect, on ATM by phosphorylation at Ser440 (SPLLMILsQLLPQQR).
  Evidence (PMID 10608806; in vitro): Putative ATM in vitro targets include p95/nibrin, Mre11, Brca1, Rad17, PTS, WRN, and ATM (S440) itself.
30. MYC (Myc proto-oncogene protein) up-regulates Proliferation (phenotype) (indirect).
  Evidence (PMID 7882978; Mus musculus, lens fiber): These observations indicate that continued late-stage expression of L-myc affected differentiation processes directly, rather than indirectly through deregulated growth control, whereas constitutive c-myc expression inhibited proliferative arrest, but did not appear to disturb differentiation.
  Evidence (PMID 21408055; Homo sapiens, skeletal muscle): We have demonstrated that following muscle damage, phosphorylated STAT3 (p-STAT3) in SCs increases early (within one hour), inducing downstream target genes (i.e. GP130 and SOCS3), which further regulate the increase in STAT3 production and response (as induced via IL-6), leading to increased cMyc expression, which drives cell proliferation
  Evidence (PMID 9552384; Homo sapiens): C-myc has emerged as one of the central regulators of mammalian cell proliferation.
31. MYC down-regulates the activity of SMAD3 by binding.
  Evidence (PMID 11804592; Homo sapiens): Through its direct interaction with smads, c-myc binds to the sp1-smad complex on the promoter of the p15(ink4b) gene, thereby inhibiting the tgf-beta-induced transcriptional activity of sp1 and smad/sp1-dependent transcription of the p15(ink4b) gene. These results suggest that oncogenic c-myc promotes cell growth and cancer development partly by inhibiting the growth inhibitory functions of smads.
32. BCL2 (Apoptosis regulator Bcl-2) down-regulates Apoptosis (phenotype) (indirect).
  Evidence (PMID 1286168; Homo sapiens): Bcl-2 functions to inhibit apoptosis in a variety of in vitro and in vivo experiments, suggesting interference with a central mechanism of apoptosis
33. SOS1 (Son of sevenless homolog 1) up-regulates KRAS as a guanine nucleotide exchange factor.
  Evidence (PMID 25624485; Homo sapiens; Ras proteins bind GDP/GTP and possess intrinsic GTPase activity.): Because the KRAS-GDP to KRAS-GTP transition catalyzed by the GEF, son of sevenless 1 (SOS1), represents the rate-limiting step for nucleotide exchange, disrupting the activating SOS1/KRAS protein interaction has also been the focus of drug development efforts
34. LEF1 (Lymphoid enhancer-binding factor 1) increases the expression of MYC by transcriptional regulation (indirect).
  Evidence (PMID 19653274; Homo sapiens): Expression of Lef-1 FL, but not the newly identified Lef-1 Deltaexon VI, induced the expression of the cell cycle regulating proteins c-myc and cyclin D1 in cooperation with beta-catenin and it enhanced cell proliferation
35. LEF1 up-regulates Survival (phenotype) (indirect).
  Evidence (PMID 17081971; Homo sapiens): The interaction of beta-catenin with the N terminus of tcf/lef transiently converts it into an activator, translating the Wnt signal into the transient transcription of Tcf target genes. The Wnt pathway has distinct transcriptional outputs, which are determined by the identity of the responding cell, and range from cell proliferation and survival to the terminal differentiation of postmitotic cells.
36. LEF1 up-regulates Proliferation (phenotype) (indirect).
  Evidence (PMID 17081971; Homo sapiens): The interaction of beta-catenin with the N terminus of tcf/lef transiently converts it into an activator, translating the Wnt signal into the transient transcription of Tcf target genes. The Wnt pathway has distinct transcriptional outputs, which are determined by the identity of the responding cell, and range from cell proliferation and survival to the terminal differentiation of postmitotic cells.
37. IRS2 (Insulin receptor substrate 2) up-regulates the activity of PIK3CA by binding.
  Evidence (PMID 22810696; Homo sapiens): These results strongly suggest that the IGF2–IGF1R–IRS2 axis signals to PI3K in CRC and imply that therapeutic targeting of the pathway could act to block PI3K activity in this subset of patients.
38. GSK3B/Axin/APC (complex: AXIN1, APC, GSK3B) down-regulates CTNNB1 by binding.
  Evidence (PMID 22083140; Homo sapiens): The role of apc is less clear, but it clearly binds to both b-catenin and axin, and could shuttle b-catenin from the plasma membrane and nucleus to the cytoplasmic axin complex.
  Evidence (PMID 9482734; Chlorocebus aethiops, COS-7 cell): Axin, a negative regulator of the Wnt signaling pathway, forms a complex with GSK-3beta and beta-catenin and promotes GSK-3beta-dependent phosphorylation of beta-catenin
39. GSK3B/Axin/APC (complex) down-regulates the activity of CTNNB1 by phosphorylation at Thr41 (GIHSGATtTAPSLSG), Ser37 (YLDSGIHsGATTTAP), Ser33 (QQQSYLDsGIHSGAT).
  Evidence (PMID 23151663; Homo sapiens): Beta-catenin phosphorylation in vivo is sequentially carried out by two distinct kinases, ckialfa and gsk-3. Ckialfa phosphorylation of s45 proceeds and is required for subsequent gsk-3 phosphorylation of t41, s37, and s33 one key substrate of gsk3 is the transcriptional co-activator beta catenin, whichis inactivated by gsk3 mediated phosphorylation and targeted for proteasomal degradation in unstimulated cells.
  Evidence (PMID 16293724; Homo sapiens, colonic cancer cell): Because phosphorylation of β-catenin by GSK-3β leads to its rapid ubiquitination and subsequent degradation in the proteosome, inactivation of GSK-3β is often a prerequisite for stimulating the accumulation, nuclear translocation, and functional activity of β-catenin
  Evidence (PMID 19303846; Homo sapiens, neuron, brain): GSK3β regulates β-catenin stability by phosphorylating serine and threonine residues (Ser33/37 and Thr41) important for targeting β-catenin for ubiquitin-dependent proteasomal degradation
  Evidence (PMID 11955436; Homo sapiens): Wnt regulation of beta-catenin degradation is essential for development and carcinogenesis. beta-catenin degradation is initiated upon amino-terminal serine/threonine phosphorylation, which is believed to be performed by glycogen synthase kinase-3 (GSK-3) in complex with tumor suppressor proteins Axin and adnomatous polyposis coli (APC).
  Evidence (PMID 11955436; in vitro): β-catenin degradation is initiated upon amino-terminal serine/threonine phosphorylation, which is believed to be performed by glycogen synthase kinase-3 (GSK-3) in complex with tumor suppressor proteins Axin and adnomatous polyposis coli (APC)
  Evidence (PMID 16293724; Homo sapiens, colonic cancer cell): This leads to the inactivation and release of glycogen synthase kinase 3beta from its complex with axin, thereby relieving the inhibitory phosphorylation of beta-catenin and activating its signaling pathway.
40. KRAS (GTPase KRas) up-regulates PIK3CA by binding.
  Evidence (PMID 21779497; Homo sapiens): Grb2 binds and activates sos, which then activates ras, and this activates p110 independently of p85./it was also described that ras interacts with pi3k in a direct manner./lysine residue 227 is essential for the interaction of ras with pi3k phosphatidylinositol 3-kinase (pi3k) is one of the main effector pathways of ras, regulating cell growth, cell cycle entry, cell survival, cytoskeleton reorganization, and metabolism.
41. KRAS up-regulates the activity of BRAF by binding.
  Evidence (PMID 21779497; Homo sapiens): The raf family of proteins (raf-1, a-raf, and b-raf) is serine/threonine kinases that bind to the effector region of ras-gtp, thus inducing translocation of the protein to the plasma membrane. Once there, raf proteins are activated and phosphorylated by different protein kinases.
42. SMAD3 (SMAD family member 3) represses the expression of BCL2 by transcriptional regulation (indirect).
  Evidence (PMID 16766264; Homo sapiens): This protection is conferred by Smad3's ability to promote apoptosis by repressing Bcl-2 transcription in vivo through a GC-rich element in the Bcl-2 promoter.
43. SMAD3 represses the expression of MYC by transcriptional regulation.
  Evidence (PMID 14993291; Homo sapiens): Smad3 is required for both tgf-beta-induced repression of c-myc and subsequent growth arrest in keratinocytes
  Evidence (PMID 11689553; Homo sapiens): Down-regulation of c-Myc is a critical event for growth inhibition induced by transforming growth factor-β (TGF-β) and is frequently impaired in cancer cells. We determined a Smad-responsive element in the c-mycpromoter.
44. SMAD3 up-regulates the activity of LEF1 (indirect).
  Evidence (PMID 10890911; Homo sapiens, Hep-G2 cell): Coexpression of smad2 and smad4, smad3 alone, or smad3 and smad4 resulted in strong enhancement of lef1-dependent transcriptional activity
45. SMAD3 up-regulates the activity of SMAD3 by binding.
  Evidence (PMID 9670020; Chlorocebus aethiops): Smad2 and Smad3 form homo-oligomers upon phosphorylation by the constitutively active TGF-beta type I receptor, and this oligomerization does not require Smad4
46. SMAD3 up-regulates the activity of SMAD4 by binding.
  Evidence (PMID 9843571; Homo sapiens): TGF-² treatment initiates a kinase cascade that results in the phosphorylation of Smad3, followed by its heteromerization with Smad4 and subsequent translocation into the nucleus.
47. BRAF (Serine/threonine-protein kinase B-raf) down-regulates the activity of BRAF by phosphorylation at Ser467 (GQRIGSGsFGTVYKG), Ser465 (TVGQRIGsGSFGTVY), Ser614 (SHQFEQLsGSILWMA).
  Evidence (PMID 31929109; Homo sapiens): We previously identified that BRAFWT can autophosphorylate its P-loop (Ser-465/Ser-467) to inactivate itself in the absence of native substrate MEK
  Evidence (PMID 27345148; Homo sapiens, HEK-293T cell): The phosphorylation of S614 is mitogen inducible and the result of autophosphorylation. These data suggest that phosphorylation at this site is inhibitory, and part of the physiological shut-down mechanism of BRAF signalling.
48. BRAF up-regulates the activity of MEK1/2 (protein family) by phosphorylation.
  Evidence (PMID 21900390; Homo sapiens): BRAFV600E has been shown to initiate thyroid follicular cell transformation. The BRAFV600E mutation disrupts the hydrophobic interaction, enabling the BRAF kinase to fold into a catalytically active formation, resulting in an almost 500-fold increase in kinase activity. Mutant BRAF can dimerize and activate MEK without Ras activation.
  Evidence (PMID 8413257; in vitro): Raf-1 phosphorylation of MEK activated it, as judged by its ability to stimulate the phosphorylation of myelin basic protein by glutathione S-transferase-ERK1.
  Evidence (PMID 8131746; Mus musculus): Activation of mek family kinases requires phosphorylation of two conserved ser/thr residueserine residues 218 and 222 of human mek1 are the primary sites for phosphorylation by c-raf.
49. BRAF up-regulates MEK1/2 (protein family) by phosphorylation.
  Evidence (PMID 8668348; Homo sapiens): We show that, consequently, b-raf interacts with mek-1 and mek-2 with a better affinity than does c-raf-1, thus strengthening the notion that b-raf is a stronger mek activator than c-raf-l.
50. BRAF up-regulates the activity of ERK1/2 (protein family) (indirect).
  Evidence (PMID 21900390; Homo sapiens): RAF, a cytoplasmic serine-threonine protein kinase, is a member of the RAS-RAF-MEK-ERK cell-signaling pathway [also known as the MAP kinase (MAPK) pathway], and it plays an essential role in mediating cellular differentiation, proliferation, senescence, and survival in response to extracellular cues. Raf phosphorylates and activates MAP-ERK kinase (MEK), which phosphorylates and activates extracellular signal-regulated kinase (ERK).
51. BRAF up-regulates the quantity of TGFB1 by relocalization (indirect).
  Evidence (PMID 19861538; Homo sapiens): The BRAFV600E oncogene induces transforming growth factor beta secretion leading to sodium iodide symporter repression and increased malignancy in thyroid cancer. BRAF induces TGFβ secretion leading to NIS repression in a MEK-ERK–independent manner but cooperating with the MEK-ERK pathway to induce strong tumor invasion, two major traits acquired during PTC progression.
52. SMAD4 (SMAD family member 4) represses the expression of MYC by transcriptional regulation.
  Evidence (PMID 11689553; Homo sapiens): Down-regulation of c-Myc is a critical event for growth inhibition induced by transforming growth factor-β (TGF-β) and is frequently impaired in cancer cells. We determined a Smad-responsive element in the c-mycpromoter.
53. SMAD4 up-regulates the activity of LEF1 (indirect).
  Evidence (PMID 10890911; Homo sapiens, Hep-G2 cell): Coexpression of smad2 and smad4, smad3 alone, or smad3 and smad4 resulted in strong enhancement of lef1-dependent transcriptional activity
54. TGFB1 (Transforming growth factor beta-1 proprotein) up-regulates the activity of TGFB1 by binding.
  Evidence (PMID 16885528; Homo sapiens): The active form of TGF-beta is a dimer stabilized by hydrophobic interactions and usually further strengthened by an intersubunit disulfide bridge.
55. TGFB1 up-regulates TGFBR1 by binding.
  Evidence (PMID 26194464; Homo sapiens): TGF-b ligands bind to TGF-b type II receptor (TbRII), which transphosphorylates and activates TGF-b type I receptor (TbRI).
56. TGFB1 up-regulates the activity of TGFBR1 by binding.
  Evidence (PMID 22326956; Homo sapiens): TGF-beta signaling mediates a wide range of biological activities in development and disease. TGF-beta ligands signal through heterodimeric type I and type II receptors (TGF-beta receptor type I [TbetaRI, also known as ALK5 and TGFBR1] and TbetaRII) that are members of the serine/threonine kinase family.
  Evidence (PMID 22703233; Homo sapiens): TGFbeta signals are transmitted via a cell surface receptor complex consisting of the TGFbeta type I receptor (TbetaRI) and TGFbeta type II receptor (TbetaRII). To initiate signal transduction, TGFbeta binds to TbetaRII, which in turn recruits TbetaRI, leading to the formation of a tetrameric receptor complex.
  Evidence (PMID 22326956; Homo sapiens): In Tgfbr2fl/fl control MEPM cells, radioactive TGF-β2 ligands (12.5 kDa) bind to TβRI (53 kDa), TβRII (70 kDa), and TβRIII (100–200 kDa, highly glycosylated molecule) and form the ligand-receptor complexes of TβRI::TGF-β2 (65.5 kDa), TβRII::TGF-β2 (82.5 kDa), and TβRIII::TGF-β2 (112.5–212.5 kDa)
57. ERK1/2 (protein family: MAPK3, MAPK1) up-regulates Survival (phenotype) (indirect).
  Evidence (PMID 15526160; Homo sapiens, mast cell): Numerous studies have implicated the critical importance of the Ras/Erk pathway in cell division and survival
  Evidence (PMID 11602185; Homo sapiens, monocyte, skeletal muscle): The GM-CSF promoted cell survival and proliferation correlated with MEK-1 dependent ERK1/2, Elk-1 and CREB phosphorylation and Egr-1, c-Fos expression as well as with increased STAT-5, AP-1, c-Myb and NF-kappaB DNA-binding.
58. ERK1/2 (protein family) down-regulates the activity of SOS1 by phosphorylation at Ser1197 (KAYSPRYsISDRTSI), Ser1132 (TLPHGPRsASVSSIS), Ser1167 (ESAPAESsPSKIMSK).
  Evidence (PMID 20724475; Homo sapiens, lung, breast): ERK activation was sufficient for the SOS1 phosphorylation and resulting inhibition of EGF-induced Ras activation. This result also showed that SOS1 could be phosphorylated by ERK in the absence of association with EGFR at the plasma membrane, which is a phosphotyrosine-dependent process.
  Evidence (PMID 8816480; Chlorocebus aethiops, COS cell): In this report, we describe the identification of five map kinase sites (s-1137, s-1167, s-1178, s-1193, and s-1197) on hsos1Replacing the MAP kinase phosphorylation sites with alanine residues results in an increase in the binding affinity of Grb2 to hSos1
59. ERK1/2 (protein family) up-regulates Proliferation (phenotype) (indirect).
  Evidence (PMID 11602185; Homo sapiens, monocyte, skeletal muscle): The GM-CSF promoted cell survival and proliferation correlated with MEK-1 dependent ERK1/2, Elk-1 and CREB phosphorylation and Egr-1, c-Fos expression as well as with increased STAT-5, AP-1, c-Myb and NF-kappaB DNA-binding.
  Evidence (PMID 24743741; Homo sapiens): Activation of PDGFRα stimulates proliferation of PDGFRα(+) cells through PI3K-Akt and MEK2-MAPK signaling pathways, and aberrant accumulation of PDGFRα(+) cells was conspicuous in muscles of patients with both genetic and non-genetic muscle diseases.
  Evidence (PMID 20219869; Mus musculus): Furthermore, stimulation of myoblasts with CCL2, CCL3, or CCL4 was sufficient to induce phosphorylation and activation of ERK1/2. This outcome may be functionally important because ERK1/2 activation is a component of the pathway through which many mitogenic growth factors can stimulate cell proliferation.
  Evidence (PMID 19819937; Homo sapiens): In addition to the JAK2–STAT5 pathway, the Ras GTPase–extracellular signal-regulated kinase (Ras–ERK) pathway has also been implicated in signaling of IL-5 and is important for IL-5-dependent cell survival, proliferation and differentiation of eosinophils.
  Evidence (PMID 20219869; Homo sapiens, skeletal muscle): ERK1/2 activation is a component of the pathway through which many mitogenic growth factors can stimulate cell proliferation
60. ERK1/2 (protein family) stabilizes MYC by phosphorylation at Ser62 (LLPTPPLsPSRRSGL).
  Evidence (PMID 11018017; Rattus norvegicus, embryonic fibroblast): Phosphorylation of Ser 62 is required for Ras-induced stabilization of Myc, likely mediated through the action of ERK.
61. ERK1/2 (protein family) stabilizes BCL2 by phosphorylation at Ser70 (RDPVARTsPLQTPAA), Ser87 (AAAGPALsPVPPVVH), Thr56 (FSSQPGHtPHPAASR), Thr74 (ARTSPLQtPAAPGAA).
  Evidence (PMID 10677502; Chlorocebus aethiops, COS cell): Erk1 and erk2 directly phosphorylate bcl2 exclusively at ser-70.
  Evidence (PMID 10669763; Homo sapiens, HeLa cell): The results of this study reveal the following novel findings: destruction of the three putative MAP kinase sites at positions 56, 74, and 87 results in ubiquitination and subsequent degradation of the protein. Progressive inactivation of these MAP kinase sites revealed that Bcl-2 stability is mainly regulated by phosphorylation at Thr74 and Ser87, with Ser87 phosphorylation playing a predominant role. TNF-α or the MAP kinase-specific inhibitor PD98059 diminishes Ser87 phosphorylation of Bcl-2 in vivo, while activated ERK2 induces phosphorylation of Bcl-2 in vivo and in vitro.
  Evidence (PMID 10669763; Homo sapiens): The results of this study reveal the following novel findings: destruction of the three putative MAP kinase sites at positions 56, 74, and 87 results in ubiquitination and subsequent degradation of the protein. Progressive inactivation of these MAP kinase sites revealed that Bcl-2 stability is mainly regulated by phosphorylation at Thr74 and Ser87.
62. ERK1/2 (protein family) down-regulates SOS1 by phosphorylation at Ser1193 (QPTSKAYsPRYSISD), Ser1178 (IMSKHLDsPPAIPPR).
  Evidence (PMID 20724475; Homo sapiens): ERK activation was sufficient for the SOS1 phosphorylation and resulting inhibition of EGF-induced Ras activation. This result also showed that SOS1 could be phosphorylated by ERK in the absence of association with EGFR at the plasma membrane, which is a phosphotyrosine-dependent process.
63. ERK1/2 (protein family) down-regulates the activity of GSK3B/Axin/APC (complex) by phosphorylation.
  Evidence (PMID 28646232; Mus musculus, MEF cell): We demonstrate that insulin-mediated activation of ERK1/2 results in phosphorylation of GSK3β at S9 independently of Akt/mTORC1 activity in Tsc2 null mouse embryonic fibroblasts. In addition, we show that inhibition of ERK1/2 rescues GSK3β activity and restores protein synthesis in Tsc2 −/− MEFs to normal levels
64. ERK1/2 (protein family) down-regulates SMAD3 by phosphorylation.
  Evidence (PMID 10197981; Homo sapiens, lung, breast; inferred from 70% family members): These results suggest that oncogenic ras, acting through mek1 and erk kinases, induces the phosphorylation of smad2 and smad3.
65. ERK1/2 (protein family) down-regulates BRAF by phosphorylation at Thr401 (STTGLSAtPPASLPG).
  Evidence (PMID 21135229; Homo sapiens): We show that b-raf is a calcineurin substrate;among calcineurin target residues on b-raf is t401, a site of negative feedback phosphorylation by erk1/2. Blocking calcineurin activity in _ cells prevents dephosphorylation of b-raf t401 and decreases b-raf and erk1/2 activities.
66. ERK1/2 (protein family) up-regulates SMAD4 by phosphorylation at Thr277 (GSRTAPYtPNLPHHQ).
  Evidence (PMID 12801888; Homo sapiens): Our results suggest that map kinase can phosphorylate thr276 of smad4 and that phosphorylation can lead to enhanced tgf-beta-induced nuclear accumulation and, as a consequence, enhanced transcriptional activity of smad4.
67. ERK1/2 (protein family) down-regulates the activity of BRAF by phosphorylation at Ser151 (VARSNPKsPQKPIVR).
  Evidence (PMID 21478863; Homo sapiens, melanoma cell): We show that overactivation of the MAPK pathway, induced by the oncogenic Ras in melanoma, induces constitutive phosphorylation of BRAF on Ser151 by ERK, which inhibits NRAS-BRAF interaction
68. ERK1/2 (protein family) down-regulates the activity of MEK1/2 (protein family) by phosphorylation.
  Evidence (PMID 10567369; Homo sapiens, HEK-293 cell): An ERK2-binding site at the N terminus of MEK1 was reported to mediate their stable association. We examined the importance of this binding site in the feedback phosphorylation of mek1 on thr(292) and thr(386) by erk2
  Evidence (PMID 14993270; Chlorocebus aethiops, COS cell): We propose that activation of erk during adhesion creates a feedback system in which erk phosphorylates mek1 on t292, and this in turn blocks additional s298 phosphorylation in response to integrin signaling.
69. MEK1/2 (protein family: MAP2K2, MAP2K1) up-regulates the activity of ERK1/2 (protein family) by phosphorylation.
  Evidence (PMID 11730323; Mus musculus): Raf proteins have been shown to phosphorylate and activate MAPKKs (MAP kinase kinases) called MEKs (MAPK or ERK kinases) which in turn phosphorylate and activate MAPKs (MAP kinases) called ERKs
70. MEK1/2 (protein family) down-regulates MEK1/2 (protein family) (indirect).
  Evidence (PMID 18481201; Homo sapiens): Pd98059, a specific inhibitor of mek in addition, immunoblot and immunostaining analysis revealed that phosphorylation of erk was increased by treatment with sb203580;whereas pd98059 increased the phosphorylation of p38, which implies a seesaw-like balance between erk and p38 phosphorylation.
71. MEK1/2 (protein family) up-regulates ERK1/2 (protein family) by phosphorylation.
  Evidence (PMID 11971971; Homo sapiens): Mapk1 is phosphorylated by map2k1/mek1 and map2k2/mek2 on thr-185 and tyr-187 in response to external stimuli like insulin or ngf. Both phosphorylations are required for activity.
72. TGFBR1 (TGF-beta receptor type-1) up-regulates the activity of SMAD3 by phosphorylation at Ser423 (SPSIRCSsVS), Ser425 (SIRCSSVs).
  Evidence (PMID 19458083; Mus musculus, Mv1Lu cell, C2C12 cell): A major event leading to smad3 activation is the tgf-beta-induced, tbetari-mediated phosphorylation at two c-terminal serine residues, ser-423 and ser-425, which triggers dissociation of smad3 from its receptors to form a complex with smad4 and accumulate in the nucleus
  Evidence (PMID 19458083; Mus musculus, Mv1Lu cell, C2C12 cell): A major event leading to Smad3 activation is the TGF-beta-induced, TbetaRI-mediated phosphorylation at two C-terminal serine residues, Ser-423 and Ser-425, which triggers dissociation of Smad3 from its receptors to form a complex with Smad4 and accumulate in the nucleus
  Evidence (PMID 19701891; Homo sapiens): The binding of TGF‐β1 to its receptor complex activates the intracellular kinase domain of TGF‐βRII, which leads to the phosphorylation and activation of Smad2, Smad3 and Smad4 as well as non‐Smad proteins (Smad‐independent pathway)
73. TGFBR1 up-regulates ERK1/2 (protein family) (indirect).
  Evidence (PMID 26194464; Homo sapiens): TbRI phosphorylates not only the C-termini of R-Smads but also activates various protein kinases including mitogen-activated protein kinases (MAPKs): extracellular signal regulated kinase (ERK), c-Jun N-terminal kinase (JNK) and p38 MAPK (p38), which then phosphorylate the variable linker regions of R-Smad

Genes: APC, ATM, AXIN1, BCL2, BRAF, CTNNB1, ERBB2, GRB2, GSK3B, IGF1R, IGF2, IRS2, KRAS, LEF1, LRP5, MAP2K1, MAP2K2, MAPK1, MAPK3, MYC, PIK3CA, PTEN, SMAD3, SMAD4, SOS1, TGFB1, TGFBR1, TP53, WNT1